MNXR132217: tryptase

Reaction: D-Val-Leu-Arg + 4-nitroaniline = D-Val-Leu-Arg-p-nitroanilide + H2O
Not balanced or not checked.
Compounds:
- D-Val-Leu-Arg (MNXM167591; sabiorkM:29126)
- 4-nitroaniline (MNXM2087; chebi:17064), C6H6N2O2, charge 0, SMILES NC1=CC=C([N+](=O)[O-])C=C1
- D-Val-Leu-Arg-p-nitroanilide (MNXM167592; sabiorkM:29127)
- H2O (WATER; mnx:WATER), H2O, charge 0, SMILES [H]O[H]
EC numbers: 3.4.21.59 (tryptase)

The same reaction in each source database:
- SABIO-RK 13663: H2O + D-Val-Leu-Arg-p-nitroanilide = 4-Nitroaniline + D-Val-Leu-Arg
